Relations of Homo sapiens GAU1 in Comparative Toxicogenomics Database, through Pathway Commons

GAU1 is affected by triclosan [PMID 30510588].